Reaction: H+ + NADPH + O2 + Narbomycin <-> H2O + NADP+ + Pikromycin (SABIO-RK)
Pathways: Biosynthesis of 12-, 14- and 16-membered macrolides; Biosynthesis of secondary metabolites; Metabolic pathways
KEGG Reaction: R06464